5-(aminomethyl)-3-furanmethanol diphosphate (cpd32612) in ModelSEED biochemistry

formula C6H10NO8P2, charge -1, mass 285.087; SMILES [NH3+]Cc1cc(COP(=O)([O-])OP(=O)([O-])O)co1; InChIKey CWYTWLWLMJSIBB-UHFFFAOYSA-M

Synonyms: [5-(aminomethyl)furan-3-yl]methyl diphosphate

MetaCyc CPD-17180; ChEBI 88054

Formed in:
- ATP + 2-methylamine-furan phosphate <=> ADP + 5-(aminomethyl)-3-furanmethanol diphosphate (rxn48557, EC 2.7.4.31)
Consumed in:
- gamma-glutamyltyramine + 5-(aminomethyl)-3-furanmethanol diphosphate => PPi + 4-[N-gamma-L-glutamyl-)-p-(beta-aminoethyl)phenoxy-methyl]-2-(aminomethyl)furan (rxn41725, EC 2.5.1.131)